Phospholipase D2 (Phospholipase, Pld, UniProt Q9BP34)

Organism: not recorded
EC: 3.1.4.4

Reactions catalysed
PA(16:0/16:0) => PE(16:0/16:0)